MNXR198757: endopeptidase La

Reaction: 3 H(+) + ADP + 2 C-terminal proteinogenic amino-acid residue + phosphate = ATP + a protein + 2 H2O
Mass and charge balanced.
Compounds:
- H(+) (MNXM1; mnx:PROTON), H, charge 1, SMILES [H+]
- ADP (MNXM40333; chebi:456216), C10H12N5O10P2, charge -3, SMILES NC1=NC=NC2=C1N=CN2[C@@H]1O[C@H](COP(=O)([O-])OP(=O)([O-])[O-])[C@@H](O)[C@H]1O
- C-terminal proteinogenic amino-acid residue (MNXM729060; chebi:90782), C2H2NO2*2, charge -1, SMILES [*]N[C@@H]([*])C(=O)[O-]
- phosphate (MNXM9; chebi:43474), HO4P, charge -2, SMILES [H]OP(=O)([O-])[O-]
- ATP (MNXM3; chebi:30616), C10H12N5O13P3, charge -4, SMILES NC1=NC=NC2=C1N=CN2[C@@H]1O[C@H](COP(=O)([O-])OP(=O)([O-])OP(=O)([O-])[O-])[C@@H](O)[C@H]1O
- a protein (MNXM733323; metacycM:General-Protein-Substrates), C4H4N2O3*4, charge 0, SMILES [*]N[C@@H]([*])C(=O)N[C@@H]([*])C(=O)O[*]
- H2O (WATER; mnx:WATER), H2O, charge 0, SMILES [H]O[H]
EC numbers: 3.4.21.53 (endopeptidase La); 3.4.21.92 (endopeptidase Clp); 3.4.24

The same reaction in each source database:
- MetaCyc 3.4.21.53-RXN: a protein + 2 H2O + ATP => 2 a peptide + ADP + phosphate + 3 H+
- MetaCyc 3.4.21.92-RXN: a protein + ATP + 2 H2O => 2 a peptide + ADP + phosphate + 3 H+
- MetaCyc RXN-21299: a protein + 2 H2O + ATP => 2 a peptide + ADP + phosphate + 3 H+
